GRIA2: pathway-derived functional interactions
Reactome functional interaction network. Organism: Homo sapiens.

- GRIA2 acts on [activation] GRIN2A.
- GRIA2 acts on and is acted on by [activation, catalysis] ACTN2, CAMK2A, CAMK2B, DLG1, DLG2, DLG3, DLG4, GRIN1, GRIN2B, LRRC7, NEFL.
- GRIA2 is acted on by [activation, catalysis] CAMK2D, CAMK2G.
- GRIA2 is acted on by [activation] CDH2, CTNNA1, CTNNB1, CTNND1, JUP.
- GRIA2 is acted on by [catalysis] NSF, PRKCA, PRKCB, PRKCG.
- GRIA2 is functionally linked, without direction, to [same complex] GRIA1, GRIA3, GRIA4.
- GRIA2 is functionally linked, without direction, to [same reaction] CALM3.
- GRIA2 is functionally linked, without direction, to [shared input] AP2A1, AP2A2, AP2B1, AP2M1, AP2S1, GRIP1, GRIP2.
- GRIA2 is inhibited by (-) [inhibition, shared input] PICK1.
- GRIA2 is inhibited by (-) [inhibition] TSPAN7.